Organism: Cytophaga hutchinsonii (strain ATCC 33406 / DSM 1761 / CIP 103989 / NBRC 15051 / NCIMB 9469 / D465)

Sub-pathway: D-glycero-alpha-D-manno-heptose 7-phosphate and D-glycero-beta-D-manno-heptose 7-phosphate from sedoheptulose 7-phosphate
Step 1 of 1: Phosphoheptose isomerase, gene gmhA (CHU_0355), UniProt Q11Y71, EC 5.3.1.28
  2 D-sedoheptulose 7-phosphate = D-glycero-alpha-D-manno-heptose 7-phosphate + D-glycero-beta-D-manno-heptose 7-phosphate [RHEA:27489]
  Cofactors: Zn(2+)
  Location: Cytoplasm
  Evidence for the pathway: by sequence model

Pathway: D-glycero-D-manno-heptose 7-phosphate biosynthesis (carbohydrate biosynthesis) in Cytophaga hutchinsonii (strain ATCC 33406 / DSM 1761 / CIP 103989 / NBRC 15051 / NCIMB 9469 / D465).
